CARM1: pathway-derived functional interactions
Reactome functional interaction network. Organism: Homo sapiens.

- CARM1 acts on [activation, same complex, same reaction, shared input] NCOA3.
- CARM1 acts on [activation, same complex, shared input] GTF2A1.
- CARM1 acts on [activation] GTF3A, NR3C1, POLR2.
- CARM1 acts on and is inhibited (-) by [activation, inhibition, shared input] HDAC3, NCOR1, NCOR2.
- CARM1 acts on and is inhibited (-) by [activation, inhibition] AHRR, CCND3, CDK11B, CEBPA, GPS2, MTF1, NR1D1, NR1H2, NR1H3, NR1H4, RACK1, RXRB, SRC.
- CARM1 is acted on by [expression control] BATF, CTCF.
- CARM1 is functionally linked, without direction, to [same complex, same reaction, shared input] CREBBP, EP300.
- CARM1 is functionally linked, without direction, to [same complex, shared input] CITED1, DDX5, DKFZP761C0417, ESR1, FOXA1, GATA3, GTF2A2, KAT2B, KAT5, PPARA, PRMT1, TBP, TP53.
- CARM1 is functionally linked, without direction, to [same reaction] AHR, BMAL1, CCNC, CDK19, CDK8, CLOCK, EHMT2, ESRRA, FAM120B, HELZ2, KAT2A, MED1, MED10, MED11, MED12, MED13, MED13L, MED14, MED15, MED16, MED17, MED18, MED19, MED20, MED21, MED22, MED23, MED24, MED25, MED26, MED27, MED28, MED29, MED30, MED31, MED4, MED6, MED7, MED8, MED9, MEF2C, NFYA, NFYB, NFYC, NPAS2, NRF1, PPARG, PPARGC1A, PPARGC1B, RORA, SP1, SREBF1, SREBF2, TADA2B, TAF9, THRAP3.
- CARM1 is functionally linked, without direction, to [shared input] FABP1, SIN3A, SIN3B.
- CARM1 is inhibited by (-) [inhibition, same complex, same reaction, shared input] NCOA1, NCOA2, RXRA.
- CARM1 is inhibited by (-) [inhibition, same complex, shared input] AR, TBL1X, TBL1XR1.
- CARM1 is inhibited by (-) [inhibition] ARNT, ARNT2.